Olfr552 (MGI:MGI:3030386)
Organism: Mus musculus
Type: Gene Ontology causal activity model

Annotated activities:
- Or52k2 acts causally upstream of or within G protein-coupled receptor signaling pathway [sequence alignment: PMID 14611657]
- Or52k2 acts causally upstream of or within sensory perception of smell [sequence alignment: PMID 14611657]
- Or52k2 has olfactory receptor activity [sequence alignment: PMID 14611657]
Other statements:
- Or52k2 (located in membrane) [sequence alignment: PMID 14611657]